# Glucose-6-phosphate isomerase (gene PGI, UniProt Q1JDQ8, HMDBP13240); also called GPI, Phosphoglucose isomerase, Phosphohexose isomerase, PGI, PHI

Organism: Streptococcus pyogenes MGAS2096
EC: 5.3.1.9
Domains: PGI (PF00342)

## Reactions
Glucose 6-phosphate = Fructose 6-phosphate (experimental data)
Glucose 6-phosphate = beta-D-Glucose 6-phosphate (experimental data; R02739)
Glucose 6-phosphate = Beta-D-Fructose 6-phosphate (experimental data; R02740)
beta-D-Glucose 6-phosphate = Beta-D-Fructose 6-phosphate (experimental data; R03321)

## Pathways
Amino sugar and nucleotide sugar metabolism (map00520); Biosynthesis of secondary metabolites (map01110); Carbon metabolism (map01200); glycolysis; Glycolysis / Gluconeogenesis (map00010); Microbial metabolism in diverse environments (map01120); Pentose phosphate pathway (map00030); Starch and sucrose metabolism (map00500)

## Gene Ontology
Biological process: gluconeogenesis; glycolysis
Cellular component: cytoplasm
Molecular function: glucose-6-phosphate isomerase activity

## References
PMID 16636287